Organism: Burkholderia cenocepacia (strain ATCC BAA-245 / DSM 16553 / LMG 16656 / NCTC 13227 / J2315 / CF5610) (Burkholderia cepacia (strain J2315))

Sub-pathway: pyridoxal 5'-phosphate from pyridoxamine 5'-phosphate
Step 1 of 1: Pyridoxine/pyridoxamine 5'-phosphate oxidase, gene pdxH (BceJ2315_27200), UniProt B4E9I1, EC 1.4.3.5
  pyridoxamine 5'-phosphate + O2 + H2O = pyridoxal 5'-phosphate + H2O2 + NH4(+) [RHEA:15817]
  pyridoxine 5'-phosphate + O2 = pyridoxal 5'-phosphate + H2O2 [RHEA:15149]
  Cofactors: FMN
  Function: Catalyzes the oxidation of either pyridoxine 5'-phosphate (PNP) or pyridoxamine 5'-phosphate (PMP) into pyridoxal 5'-phosphate (PLP).
  Evidence for the pathway: by sequence model

Sub-pathway: pyridoxal 5'-phosphate from pyridoxine 5'-phosphate
Step 1 of 1: Pyridoxine/pyridoxamine 5'-phosphate oxidase, gene pdxH (BceJ2315_27200), UniProt B4E9I1, EC 1.4.3.5
  pyridoxamine 5'-phosphate + O2 + H2O = pyridoxal 5'-phosphate + H2O2 + NH4(+) [RHEA:15817]
  pyridoxine 5'-phosphate + O2 = pyridoxal 5'-phosphate + H2O2 [RHEA:15149]
  Cofactors: FMN
  Evidence for the pathway: by sequence model

Pathway: pyridoxal 5'-phosphate salvage (cofactor metabolism) in Burkholderia cenocepacia (strain ATCC BAA-245 / DSM 16553 / LMG 16656 / NCTC 13227 / J2315 / CF5610) (Burkholderia cepacia (strain J2315)).
